Text mining of the figure suggests these Homo sapiens genes: INSR, TRPC1, TRPA1, TRPV4, CAT
Text mining of the figure suggests these Mus musculus genes: Insr, Trpc1, Trpa1, Trpv4, nt, Cat

Caption: Membrane Molecular Pathways of Na+Signaling in Astrocytes. Influx of Na+ occurs though (1) Na+-permeable channels, which include ionotropic receptors (AMPAR, NMDAR, P2XR - AMPA, NMDA glutamate receptors and ionotropic purinoceptors); channels of the TRP family (TRPC1/4/5 channels that operate as a part of store-operated Ca2+ entry and hence generate Na+ influx in response to the depletion of ER Ca2+ stores; as well as TRPA and TRPV channels); voltage-dependent Nav channels and [Na+]o-activated Nax channels; (2) through Na+-dependent SLC transporters that include excitatory amino acid transporters EAAT1,2, GABA transporters GAT 1,3, glycine transporters GlyT, NA transporters NET or concentrative adenosine transporters CNT2/3. The main pathway for Na+ exit is provided by Na+-K+ pump, NKA. The Na+-Ca2+ exchanger NCX fluctuates between forward and reverse mode and couples Na+ and Ca2+signaling. Modified from Verkhratsky et al.
Paper: Physiology of Astroglial Excitability. Alexei Verkhratsky, et al. Function (Oxf). 2020;1(2):zqaa016. PMC8788756, F3
Pathway figure: Physiology of Astroglial Excitability
